A mathematical model
Converted automatically from a diagram. The converter did not recognize some arrows, so a reaction below may stand for an inhibition or another kind of link.

Compartments: comp_0 (size 1); default (size 1)

Species
- d9618 [default]: symbol species_0; initial 0
- Apo C-II [default]: symbol species_1; initial 0; UniProt P02655 APOC2
- Apo A-I [default]: symbol species_2; initial 0; UniProt P02647 APOA1
- a6d31 [default]: symbol species_3; initial 0
- TG [default]: symbol species_4; initial 0; CHEBI:17855
- Apo C-III [default]: symbol species_5; initial 0; UniProt P02656 APOC3
- d92c4 [default]: symbol species_6; initial 0
- Apo B-48 [default]: symbol species_7; initial 0
- HDL [default]: symbol species_8; initial 0; CHEBI:39025
- LDLR [default]: symbol species_9; initial 0; Ensembl ENSG00000130164
- Apo C-III [default]: symbol species_10; initial 0; UniProt P02656 APOC3
- LPL [comp_0]: symbol species_11; initial 0; Ensembl ENSG00000175445
- IDL [default]: symbol species_12; initial 0
- oxLDL [default]: symbol species_13; initial 0; CHEBI:60151
- cholesteryl
ester [default]: symbol species_14; initial 0; CHEBI:17002
- Apo C-II [default]: symbol species_15; initial 0; UniProt P02655 APOC2
- ROS [default]: symbol species_16; initial 0; CHEBI:26523
- Chylomicron [default]: symbol species_17; initial 0
- Apo C-II [default]: symbol species_18; initial 0; UniProt P02655 APOC2
- acbd2 [default]: symbol species_19; initial 0
- VLDL [default]: symbol species_20; initial 0; CHEBI:39027
- TG [default]: symbol species_21; initial 0; CHEBI:17855
- Apo E [default]: symbol species_22; initial 0; UniProt P02649 APOE
- e8006 [default]: symbol species_23; initial 0
- Apo B-100 [default]: symbol species_24; initial 0; UniProt P04114 APOB
- Apo E [default]: symbol species_25; initial 0; UniProt P02649 APOE
- aafaa [default]: symbol species_26; initial 0
- Apo E [default]: symbol species_27; initial 0; UniProt P02649 APOE
- cholesterol [default]: symbol species_28; initial 0; HMDB HMDB0000067
- cd43d [default]: symbol species_29; initial 0
- glycerol [default]: symbol species_30; initial 0; HMDB HMDB0000131
- cholesterol [default]: symbol species_31; initial 0; HMDB HMDB0000067
- cholesterol [default]: symbol species_32; initial 0; HMDB HMDB0000067
- LDL [default]: symbol species_33; initial 0; CHEBI:39026
- cholesterol [default]: symbol species_34; initial 0; HMDB HMDB0000067
- Apo E [default]: symbol species_35; initial 0; UniProt P02649 APOE
- cholesterol [default]: symbol species_36; initial 0; HMDB HMDB0000067
- Apo A-II [default]: symbol species_37; initial 0; UniProt P02652 APOA2
- cholesteryl
ester [default]: symbol species_38; initial 0; CHEBI:17002
- LCAT [default]: symbol species_39; initial 0; Ensembl ENSG00000213398
- Apo C-III [default]: symbol species_40; initial 0; UniProt P02656 APOC3
- FA [default]: symbol species_41; initial 0; CHEBI:35366
- CETP [default]: symbol species_42; initial 0; Ensembl ENSG00000087237

Reactions
1. ida77e0f70: aafaa [default] => LDLR [default]
2. id311357b6: Apo C-II [default] (species_15) => LPL [comp_0]
3. id59ee23b (biochemical reaction): cholesterol [default] (species_28) => cholesteryl
ester [default] (species_14)
   catalyst: LCAT [default]
4. idd424c752 (biochemical reaction): cholesteryl
ester [default] (species_14) => cholesteryl
ester [default] (species_38)
   stimulator: CETP [default]
5. id6ada6ba6: Apo E [default] (species_27) => LDLR [default]
   PMID 3283935
6. ideaf9b77c (biochemical reaction): TG [default] (species_4) => a6d31 [default]
   catalyst: LPL [comp_0]
7. id5bbe403b (biochemical reaction): aafaa [default] => acbd2 [default]
   catalyst: ROS [default]
   PMID 9054771

This is WP3601 (SBML model, repository egonw/lipidmaps-wp-curation).



This particle describes the chemical composition of various lipid particles. See also [https://www.wikipathways.org/index.php/Pathway:WP430] for a basic overview of cholesterol synthesis, and for the disease related to the lipoproteins in this pathway see [https://www.wikipathways.org/index.php/Pathway:WP4522].
Additional sources - A. Goldberg, Overview of Lipid Metabolism, 2015. http://www.msdmanuals.com/professional/endocrine-and-metabolic-disorders/lipid-disorders/overview-of-lipid-metabolism
[STIMULATION:id311357b6] Invalid interaction type. [HeterodimerAssociationReaction:id6ada6ba6] Reaction should contain at least 2 reactants. GraphId: id6ada6ba6 [HeterodimerAssociationReaction:ida77e0f70] Reaction should contain at least 2 reactants. GraphId: ida77e0f70